Auxin biosynthesis in Agrobacterium tumefaciens

Class: Plant hormone metabolism

Member: Tryptophan 2-monooxygenase, gene tms1, UniProt P0A3V3, EC 1.13.12.3
  L-tryptophan + O2 = indole-3-acetamide + CO2 + H2O [RHEA:16165]
  Cofactors: FMN
Member: Indoleacetamide hydrolase, gene tms2, UniProt P0A2X0, EC 3.5.1.-
  Function: Hydrolyzes indole-3-acetamide (IAM) into indole-3-acetic acid (IAA).
